Caption: Graphical summary of the changes in the expression of genes for the biosynthesis of phenolic compounds under drought conditions. qRT-PCR data are from Table . Arrows highlight significant changes in gene expression according to the analysis of Table ; green and yellow represent WT and Ljgln2-2 plants respectively. Arrows pointing up mean induction and arrows pointing down mean repression; one arrow means moderate (<6 times, up or down) modulation while two arrows mean high (>6 times, up or down) modulation. A color code has been used to emphasize different branches of the pathway: blue for the common initial steps for phenylpropanoid biosynthesis, black for some enzymes of the central flavonoid biosynthetic pathway, gray for some enzymes for anthocyanins and protoanthocyanidins and red for some enzymes for isoflavonoid biosynthesis. For space reasons several intermediates in the biosynthesis of isoflavonoids have been omitted. The genes measured encode for enzymes that belongs to: (1) the common “entry” to the pathway, that comprehends the genes encoding for PAL, C4H and 4CL; (2) the central flavonoid biosynthetic pathways including the two key enzymes for the formation of the cyclic flavonoid scaffold: CHS, CHI, F3H, and FLS for the branch that leads to flavonols; (3) the first committed reactions for the biosynthesis of anthocyanins: DFR and ANS and for the biosynthesis of protoanthocyanidins (also known as condensed tannins): LAR and ANR; 4) the branch for the biosynthesis of isoflavonoids, that shares the enzyme activities CHS and CHI with the common flavonoid pathway, but also needs the activities of PKR, IFS, HI4'OMT, HID and I2'H and the “late” activities of this branch that lead to the formation of the phytoalexins vestitone: IFR and of the isoflavan vestitol: VR and PTR. For a detailed description of these steps see Davies and Schwinn () and Shelton et al. ().
Paper: Modulation of phenolic metabolism under stress conditions in a Lotus japonicus mutant lacking plastidic glutamine synthetase. Margarita García-Calderón, et al. Front Plant Sci. 2015;6:760. PMC4585329, F2
Pathway figure: Graphical summary of the changes in the expression of genes for the biosynthesis of phenolic compounds under drought conditions
